NAD biosynthesis III

Organism: Mus musculus
Source: MouseCyc (gene list; steps from MetaCyc)

Reactions in order:
1. nicotinamide + 5-phospho-α-D-ribose 1-diphosphate + H+ => β-nicotinamide D-ribonucleotide + diphosphate (EC 2.4.2.12; 2.4.2.12-RXN)
2. H+ + β-nicotinamide D-ribonucleotide + ATP => NAD+ + diphosphate (EC 2.7.7.1; 2.7.7.1-RXN)

Genes (4): Nampt, Nmnat2, Nmnat1, Nmnat3

Identifier: NAD-BIOSYNTHESIS-III
Synonyms: nicotinamide adenine dinucleotide biosynthesis
Pathway class: NAD Biosynthesis
Expected taxonomic range: Bacteria
Key reactions: nicotinamide phosphoribosyltransferase
References: PMID 16585762, 4356297, 12446641, 12648681, 14724176, 11157928, 14742562, 2946387, 15381699, 12555668, 7768863

Summary (from the reference record of this pathway):
General Background

Nicotinamide adenine dinucleotide (NAD) and its phosphorylated derivative, nicotinamide adenine dinucleotide phosphate (NADP) are two of the most important coenzymes in redox reactions in the cell. Generally, NAD is involved in catabolic reactions, while NADP is involved in anabolic reactions. Because of the positive charge on the nitrogen atom in the nicotinamide ring, the oxidized forms of these compounds are often depicted as NAD+ and NADP+, respectively.

Most oxidation reactions in cells are accomplished by the removal of hydrogen atoms. In reactions where NAD or NADP participate, two hydrogen atoms are typically removed from the substrate. During the reduction of NAD+ (or NADP+) the molecule acquires two electrons and one proton, while the second proton is released into the medium. Thus a typical reaction involving NAD is in the form:

NAD+ + 2H -> NADH + H+

Additional roles for NAD in the cell have been suggested, including involvement in transcriptional regulation, longevity, and age-associated diseases. In yeast, it has been shown that NAD affects longevity and transcriptional silencing through the regulation of the Sir2p family of NAD-dependent deacetylases [PMID 12648681, 14724176].

NAD is synthesised via two major pathways in both prokaryotic and eukaryotic systems; the de novo pathway, and the salvage pathway. In the prokaryotic de novo pathway, the nicotinate moiety of NAD is synthesized from aspartate (see NAD biosynthesis I (from aspartate), while in eukaryotes the de novo pathway starts with tryptophan (NAD biosynthesis II (from tryptophan)).

About This Pathway

Members of the family Pasteurellaceae do not poccess either the NAD de novo biosynthesis pathway or the NAD salvage pathway, and rely on the presence of NAD or related compounds in the growth medium. They have been classified into two distinct classes based on their specific requirement: members of the so called "V-factor-dependent" class, which includes the pathogen Haemophilus influenzae, require supplements in which the pyridine nucleotide source must possess an intact pyridine-ribose bond and the pyridine-carbonyl group must be amidated. Thus, they require either NAD, nicotineamide mononucleotide (NMN) or nicotinamide riboside (NR). On the other hand, members of the "V-factor-independent" class possess the enzyme nicotinamide phosphoribosyl transferase, which converts nicotinamide (NAm) to NMN, and are able to to synthesize NAD from NAm as well [PMID 2946387].

In 1973 Kasarov and Moat reported the presence of nicotinamide phosphoribosyltransferase in Haemophilus haemoglobinophilus [PMID 4356297]. Almost three decades later, Martin et al were able to clone the gene encoding the enzyme from pNAD1, a plasmid of Haemophilus ducreyi which confers V-factor independence on that strain [PMID 14742562, 11157928]. The presence of this gene, named nadV, was shown to confer V-factor independence on other strains, including Haemophilus influenzae and Actinobacillus pleuropneumoniae [PMID 11157928].

While a similar gene has not been found in Escherichia coli [PMID 12446641], genes with significant sequence homology were found in many other organisms, including the human pre-B-cell colony enhancing factor PBEF and the bacterial species Mycoplasma genitalium, Mycoplasma pneumoniae, Shewanella putrefaciens, Synechocystis sp., Deinococcus radiodurans, Pasteurella multocida, and Actinobacillus actinomycetemcomitans [PMID 11157928]. The human pre-B-cell colony enhancing factor has been purifed and shown to be a nicotinamide phosphoribosyltransferase [PMID 12555668, 15381699].

Unlike the reaction catalyzed by NadV, the second reaction in this pathway is not unique. It is part of an NAD salvage pathway found in many organsms including Escherichia coli (see NAD salvage pathway II). In these organisms the reaction is catalyzed by the fusion protein nicotinamide mononucleotide adenylyltransferase / ribosylnicotineamide kinase encoded by the nadR gene.

In some cases, such as the case of Haemophilus ducreyi, both NadV and NadR exist simultaneously, and combined they catalyze this pathway [PMID 12446641].

Yet in other organisms the second reaction is catalyzed by a different protein, encoded by the nadM gene which (in these organisms) is usually found in the same operon as the nadV gene. nadM encodes a bifunctional enzyme similar to both archaeal nicotinamide mononucleotide adenylyltransferase and archaeal 'Nudix' (nucleoside diphosphate linked moiety X) hydrolases (enzymes that catalyze the hydrolysis of a phosphate from ADP sugars, such as ADP-D-ribose). It has been suggested that in these organisms this pathway is responsible for the recycling of endogenous nicotinamide, which may be generated by the hydrolysis of NAD to nicotinamide and ADP-ribose by a documented but not characterized enzyme [PMID 7768863, 16585762]. Such a pathway would provide an explanation for the Nudix hydrolase portion of the fusion protein.
